Receptor: MSR1
Organism: Homo sapiens
Protein name: Macrophage scavenger receptor types I and II

Ligands in cell-cell communication lists:
- APOA1 (Apolipoprotein A-I): listed by NicheNet v1; predicted